Reaction: 4-hydroxy-17beta-estradiol [side 1] = 4-hydroxy-17beta-estradiol [side 2]
Mass and charge balanced. Transport between compartments.
Compounds:
- 4-hydroxy-17beta-estradiol (MNXM1371192; chebi:62845), C18H24O3, charge 0, SMILES C[C@]12CC[C@@H]3C4=CC=C(O)C(O)=C4CC[C@H]3[C@@H]1CC[C@@H]2O

The same reaction in each source database:
- BiGG: 4,17 dihydroxy estradiol [model boundary] = 4,17 dihydroxy estradiol [extracellular]
- BiGG: 4,17 dihydroxy estradiol [extracellular] = 4,17 dihydroxy estradiol [cytosol]
- BiGG: 4,17 dihydroxy estradiol [endoplasmic reticulum] = 4,17 dihydroxy estradiol [cytosol]
- BiGG: 4,17 dihydroxy estradiol [lysosome] = 4,17 dihydroxy estradiol [cytosol]
- VMH: 4,17 dihydroxy estradiol [cytosol] => 4,17 dihydroxy estradiol [extracellular]
- VMH: 4,17 dihydroxy estradiol [cytosol] => 4,17 dihydroxy estradiol [endoplasmic reticulum]
- VMH: 4,17 dihydroxy estradiol [cytosol] => 4,17 dihydroxy estradiol [lysosome]

Names: 4,17 dihydroxy estradiol exchange; Hydroxylated estrogen derivative transport; HMR 2087

Source identifiers: BiGG EX_hestratriol_e, BiGG HESTRATRIOLte, BiGG HESTRATRIOLtr, BiGG HMR_2087, VMH HESTRATRIOLte, VMH HESTRATRIOLtr, VMH HMR_2087
MetaNetX MNXR100610
